Plant responses to geminivirus infection: guardians of the plant immunity
Plant responses to geminivirus infection: guardians of the plant immunity. Neha Gupta, et al. Virol J. 2021;18:143. PMC8268416, F1

Schematic overview of plant immune strategies against geminiviruses. Geminivirus infection initiates with the release of viral ssDNA into the nucleus, subsequently leads to the replication, transcription and translation of viral genome. (A) Plants counteract geminivirus genetic life cycle via multiple host factors. GRAB interacts with RepA and interferes with the replication. RPT4a and EML1 hamper the geminivirus active transcription by obstructing the RNA Pol-II on virus euchromatin. Additionally, host induces RNAi via TGS and PTGS to suppress the viral gene expression. Virus-encoded VSRs potentially suppresses the RNAi. (B) Geminivirus induced GRIK1 autophosphorylates and activates SnRK1 which interact and phosphorylates the viral Rep, TrAP (AL2/C2) and βC1 protein. Phosphorylation of Rep and TrAP impedes Rep binding and causes a delay in the infection, respectively. βC1 phosphorylation hampers the TGS and PTGS suppressor functionalities and attenuates symptom expression via suppression of AS1-βC1 mediated downstream responses. Phosphorylated βC1 may also direct to autophagy. (C) Tobacco RFP1 interacts with βC1 and prompts the βC1 degradation via ubiquitin-mediated 26S proteasomal pathway and causes the symptom attenuation. (D) ATG8h interacts with nuclear C1 and translocate to cytosol XpoI dependent manner. The ATG8h-C1 complex is then recruited into autophagosomes with the aid of ATG5 and ATG7 for vacuolar degradation. (E) Defence regulated MEKK1-MKK1/MKK2-MPK4 module induced, activated by geminivirus infection and exerts the basal defence response. However, βC1 protein directly interacts with MKK2 and MPK4, thereby suppress the broad spectrum of downstream defence reactions. (F) NIK-1 from plasma membrane activated upon the geminivirus infection triggers dimerization and autophosphorylation. Alternatively, PTI induced DAMPs secreted from ER in response to virus attack may cause NIK-1 activation. Active NIK-1 phosphorylates and translocate L10 into the nucleus where it binds to LIMYB to block the transcription of ribosomal biosynthesis genes which affects the global translation and prevents the translation of viral genes

Candidate Homo sapiens genes, from OCR of the figure and alias matching: EML1, 100187907, GRIK1, ATG5, ATG7, XPO1
